Drug: Bempikibart (USAN/INN)
KEGG drug D12739

[Properties]
  Formula: C6580H10172N1744O2100S42
  Exact mass: 148565.1050
  Mol weight: 148656.40
  Type: Peptide Monoclonal antibody
  Sequence: (Heavy chain) EVQLVESGGG LVQPGRSLRL SCAASGFTFD DHAMHWVRQA PGKGLEWVSG ISWNSRGIGY ADSVKGRFTI FRDNAKNSLY LQMNSLRAED TALYYCAKDE YSRGYYVLDV WGQGTTVTVS SASTKGPSVF PLAPSSKSTS GGTAALGCLV KDYFPEPVTV SWNSGALTSG VHTFPAVLQS SGLYSLSSVV TVPSSSLGTQ TYICNVNHKP SNTKVDKRVE PKSCDKTHTC PPCPAPEAEG APSVFLFPPK PKDTLMISRT PEVTCVVVDV SHEDPEVKFN WYVDGVEVHN AKTKPREEQY NSTYRVVSVL TVLHQDWLNG KEYKCKVSNK ALPAPIEKTI SKAKGQPREP QVYTLPPSRE EMTKNQVSLT CLVKGFYPSD IAVEWESNGQ PENNYKTTPP VLDSDGSFFL YSKLTVDKSR WQQGNVFSCS VMHEALHNHY TQKSLSLSPG (Light chain) AIQLTQSPSS LSASVGDRVT ITCRASQGIS SALAWYQQKP GKAPKLLIYD ASSLESGVPS RFSGSGSGTD FTLTISSLQP EDFATYYCQQ FNSYPLWITF GQGTRLEIKR TVAAPSVFIF PPSDEQLKSG TASVVCLLNN FYPREAKVQW KVDNALQSGN SQESVTEQDS KDSTYSLSST LTLSKADYEK HKVYACEVTH QGLSSPVTKS FNRGEC (Disulfide brige: H22-H96, H148-H204, H224-L216, H230-H'230, H233-H'233, H265-H325, H371-H429, H'22-H'96, H'148-H'204, H'224-L'216, H'265-H'325, H'371-H'429, L23-L88, L136-L196, L'23-L'88, L'136-L'196)

[Efficacy]
  Autoimmune disease treatment

[Targets]
  IL7R (CD127)

[Pathways of the targets]
  Cytokine-cytokine receptor interaction (hsa04060)
  JAK-STAT signaling pathway (hsa04630)

[Classification]
  Target-based classification of drugs > Cytokines and receptors > Cytokine receptors > Interleukin receptors > IL7R (CD127)

[Comment]
  Treatment of autoimmune disorders

[Cross-references]
  CAS: 2622254-57-1
  PubChem: 497621152
